# o-pyrocatechuate decarboxylase
EC 4.1.1.46
Class: Lyases > Carbon-carbon lyases > Carboxy-lyases
Systematic name: 2,3-dihydroxybenzoate carboxy-lyase (catechol-forming)
Also called: 2,3-dihydroxybenzoate carboxy-lyase

Reaction
2,3-dihydroxybenzoate = catechol + CO2

Reactions in KEGG
2,3-Dihydroxybenzoate <=> Catechol + CO2 (R00821)

Substrates
2,3-dihydroxybenzoate

Products
catechol; CO2

Pathways
Benzoate degradation (map00362)
Aminobenzoate degradation (map00627)
Microbial metabolism in diverse environments (map01120)

Orthologs
2,3-dihydroxybenzoate decarboxylase (DHBD, K14333)

History
EC 4.1.1.46 created 1972

References
Rao PV et al. O-pyrocatechiuc acid carboxy-lyase from Aspergillus niger. Arch Biochem Biophys 122:466-73 (1967) PMID:6066253
